# Wave-2 complex

Organism: Mus musculus
Source: CORUM
Purification: coimmunoprecipitation;  pull down
Reference: PMID 14765121

The complex is constitutively assembled in the presence and absence of active Rac in vivo. The authors show that Sra-1 and Nap1 colocalize with Abi-1 and WAVE2 at the interface between the lamellipodial actin meshwork and the membrane. These proteins form stable complexes in vivo that can be immunoprecipitated from resting cells, upon Rac activation by AlF treatment and upon overexpression of constitutively active Rac.

Subunits (4):
- Abi1 (abl interactor 1): Abl interactor 1
- Wasf2 (WASP family, member 2): Wiskott-Aldrich syndrome protein family member 2 
- Cyfip1 (cytoplasmic FMR1 interacting protein 1): Cytoplasmic FMR1-interacting protein 1 
- Nckap1 (NCK-associated protein 1): Nck-associated protein 1 

Functions: small GTPase mediated signal transduction; movement of cell or subcellular component; actin cytoskeleton organization; actin cytoskeleton
